# Bmp8a
Organism: Mus musculus
Protein name: Bone morphogenetic protein 8A

Receptors in cell-cell communication lists:
1. Bmpr2 (Bone morphogenetic protein receptor type-2): listed by CellTalkDB, Ding 2016, OmniPath ligrecextra; stimulation; PMID 28465413
2. Acvr1+Acvr2a: listed by CellChatDB v2, LIANA mouse consensus; BMP signalling; secreted signaling; KEGG: mmu04350; PMID 26893264
3. Acvr1+Acvr2b: listed by CellChatDB v2, LIANA mouse consensus; BMP signalling; secreted signaling; KEGG: mmu04350; PMID 26893264
4. Acvr1+Bmpr2: listed by CellChatDB v2, LIANA mouse consensus; BMP signalling; secreted signaling; KEGG: mmu04350; PMID 26893264
5. Acvr2a (Activin receptor type-2A): listed by CellTalkDB, OmniPath ligrecextra; stimulation; PMID 28465413
6. Acvr2b (Activin receptor type-2B): listed by CellTalkDB, OmniPath ligrecextra; stimulation; PMID 28465413
7. Bmpr1a (Bone morphogenetic protein receptor type-1A): listed by CellTalkDB, OmniPath ligrecextra; stimulation; PMID 28465413, 23331499, 10504300
8. Bmpr1a+Bmpr2: listed by CellChatDB v2, LIANA mouse consensus; BMP signalling; secreted signaling; KEGG: mmu04350; PMID 26893264
9. Bmpr1b+Bmpr2: listed by CellChatDB v2, LIANA mouse consensus; BMP signalling; secreted signaling; KEGG: mmu04350; PMID 26893264
10. Tgfbr1 (TGF-beta receptor type-1): listed by CellTalkDB, LIANA mouse consensus; PMID 28465413
11. Tgfbr2 (TGF-beta receptor type-2): listed by CellTalkDB, LIANA mouse consensus; PMID 28465413
12. Acvr1 (Activin receptor type-1): listed by OmniPath ligrecextra; stimulation; PMID 23331499, 10504300
13. Acvr2a+Bmpr1a: listed by LIANA mouse consensus
14. Acvr2a+Bmpr1b: listed by LIANA mouse consensus
15. Acvr2b+Bmpr1a: listed by LIANA mouse consensus
16. Acvr2b+Bmpr1b: listed by LIANA mouse consensus
17. Acvrl1 (Activin receptor type-1-like): listed by OmniPath ligrecextra; stimulation
18. Bmpr1a+Acvr2a: listed by CellChatDB v2; BMP signalling; secreted signaling; KEGG: mmu04350; PMID 26893264
19. Bmpr1a+Acvr2b: listed by CellChatDB v2; BMP signalling; secreted signaling; KEGG: mmu04350; PMID 26893264
20. Bmpr1b (Bone morphogenetic protein receptor type-1B): listed by OmniPath ligrecextra; stimulation; PMID 15621726
21. Bmpr1b+Acvr2a: listed by CellChatDB v2; BMP signalling; secreted signaling; KEGG: mmu04350; PMID 26893264
22. Bmpr1b+Acvr2b: listed by CellChatDB v2; BMP signalling; secreted signaling; KEGG: mmu04350; PMID 26893264
23. Dlg4 (MAGUK scaffold protein DLG4): listed by NicheNet v1; predicted